Characterised fungal biosynthetic genes: aspochalasins (FunBGCs)

Organism: Aspergillus flavipes KLA03

Genes, in cluster order
- aspoF: cytochrome P450 monooxygenase AspoF

References: PMID 35017571